MNXR204490: reaction in the MetaNetX namespace

Reaction: cerivastatin-M23 [side 1] = cerivastatin-M23 [side 2]
Mass and charge balanced. Transport between compartments.

The same reaction in each source database:
- VMH CRVSM23te: cerivastatin-M23 [cytosol] => cerivastatin-M23 [extracellular]
- VMH CRVSM23tepp: cerivastatin-M23 [cytosol] => cerivastatin-M23 [periplasm]
- VMH CRVSM23tev: cerivastatin-M23 [cytosol] => cerivastatin-M23 [extracellular]
- VMH CRVSM23tex: cerivastatin-M23 [extracellular] => cerivastatin-M23 [periplasm]
